Borrelidin (cpd11328) in ModelSEED biochemistry

formula C28H42NO6, charge -1, mass 488.0; SMILES C[C@@H]1C[C@H](C)C[C@H](C)[C@@H](O)CC(=O)OC([C@@H]2CCC[C@H]2C(=O)[O-])C/C=C/C=C(/C#N)[C@H](O)[C@@H](C)C1; InChIKey OJCKRNPLOZHAOU-PJMPHYLXSA-M

Synonyms: borrelidine; cyclopentanecarboxylic acid; treponemycin

KEGG C15687; MetaCyc CPD0-1348

Formed in:
- H2O [inside] + ATP [inside] + Borrelidin [inside] => ADP [inside] + Phosphate [inside] + H+ [inside] + Borrelidin [outside] (rxn18875, EC 3.6.3.44)